Pathway: L-isoleucine biosynthesis
Organism: Porphyra purpurea (Red seaweed) (Ulva purpurea)

Class: Amino-acid biosynthesis

Sub-pathway: L-isoleucine from 2-oxobutanoate
Step 1 of 4: Acetolactate synthase large subunit, gene ilvB, UniProt P69683, EC 2.2.1.6
  2 pyruvate + H(+) = (2S)-2-acetolactate + CO2 [RHEA:25249]
  Cofactors: Mg(2+), thiamine diphosphate
  Location: Plastid, chloroplast
Step 1 of 4: Acetolactate synthase small subunit, gene ilvH, UniProt P51230, EC 2.2.1.6
  2 pyruvate + H(+) = (2S)-2-acetolactate + CO2 [RHEA:25249]
  Location: Plastid, chloroplast
